L-proline biosynthesis in Proteus mirabilis (strain HI4320)

Class: Amino-acid biosynthesis

Sub-pathway: L-glutamate 5-semialdehyde from L-glutamate
Step 1 of 2: Glutamate 5-kinase, gene proB (PMI0369), UniProt B4EUV0, EC 2.7.2.11
  L-glutamate + ATP = L-glutamyl 5-phosphate + ADP [RHEA:14877]
  Location: Cytoplasm
  Function: Catalyzes the transfer of a phosphate group to glutamate to form L-glutamate 5-phosphate.
  Evidence for the pathway: by sequence model
Step 2 of 2: Gamma-glutamyl phosphate reductase, gene proA (PMI0370), UniProt B4EUV1, EC 1.2.1.41
  L-glutamate 5-semialdehyde + phosphate + NADP(+) = L-glutamyl 5-phosphate + NADPH + H(+) [RHEA:19541]
  Location: Cytoplasm
  Evidence for the pathway: by sequence model
